5-methylcytosine in DNA,2-oxoglutarate:oxygen oxidoreductase
KEGG reaction R11030

Equation
5-Methylcytosine in DNA + 2-Oxoglutarate + Oxygen <=> 5-Hydroxymethylcytosine in DNA + Succinate + CO2

Compounds
* Oxygen (C00007, O2)
* CO2 (C00011, CO2)
* 2-Oxoglutarate (C00026, C5H6O5)
* Succinate (C00042, C4H6O4)
* 5-Methylcytosine in DNA (C02967, C10H16N3O7P(C5H8O5PR)n(C5H8O5PR)n)
* 5-Hydroxymethylcytosine in DNA (C21031, C10H16N3O8P(C5H8O5PR)n(C5H8O5PR)n)

Substrate-product pairs
* 5-Methylcytosine in DNA / 5-Hydroxymethylcytosine in DNA (RC00269)

Enzymes
* methylcytosine dioxygenase (EC 1.14.11.80)
* (EC 1.14.11.-)

Orthologs
* methylcytosine dioxygenase (TET1, K13097): human TET1

Cross-references
* RHEA: 52639
